Data on one enzyme class from the literature (BRENDA) (part 1 of 3)
Natural substrates and products in Pseudomonas putida: poly(3-hydroxybutyrate) + H2O -> oligo(3-hydroxybutyrate) [Colak 2004]; poly(3-hydroxybutyrate-co-3-hydroxyvalerate) + H2O -> ? (co-polymeric substrate) [Colak 2004]; Enhanced depolymerization obtained in the mutant could be attributable to the higher depolymerase gene (phaZ) expression and the fact that during the stationary phase the carbon source for polyhydroxyalkanoate synthesis is depleted. [Raiger-Iustman 2008]; The genes phaC1 and phaC2, which encode two polyhydroxyalkanoate polymerases, are separated by phaZ, which encodes a polyhydroxyalkanoate depolymerase. [Raiger-Iustman 2008]; the stationary sigma factor might control the genes involved in polyhydroxyalkanoate metabolism. The inactivation of the rpoS gene increases the polyhydroxyalkanoate degradation rate. [Raiger-Iustman 2008]; poly(3-hydroxyoctanoic acid) + H2O -> ? [Ren 2010]; poly(3-hydroxyoctanoate) + H2O -> ? [De Eugenio 2010]; the enzyme is specific for medium-chain length PHA, i.e. mcl-PHA, with six or more carbon atoms per monomer. PhaZ depolymerase is an intracellular depolymerase that is located in PHA granules and hydrolyzes specifically mcl-PHAs containing aliphatic and aromatic monomers [Arroyo 2011]
Substrates and products in Pseudomonas putida: 1,2,3-tributyryl-sn-glycerol + H2O -> ? [de Eugenio 2007]; hydrolyzes specifically mcl-PHAs containing aliphatic and aromatic monomers, e.g. P(HO-co-HX)n (HO: 87%, HX: 13%), P(HO-co-HX)s (HO: 87%, HX: 13%), PHPhh, PHPhO, P(HN-co-HP) (HN: 55%, HP: 45%) [de Eugenio 2007]; poly(3-hydroxyphenylheptanoate) + H2O -> ? [de Eugenio 2007]; poly(3-hydroxyphenyloctanoate) + H2O -> ? [de Eugenio 2007]; assay development for PhaZ, overview [Ren 2010]; 4-nitrophenyl acetate + H2O -> 4-nitrophenol + acetate [Arroyo 2011]; 4-nitrophenyl octanoate + H2O -> 4-nitrophenol + octanoate [Arroyo 2011]
Metals and ions in Pseudomonas putida: the enzyme requires divalent metal cations for activity [Colak 2004]; for optimal activity, it is important to maintain a high ionic strength (300mM NaCl) in the reaction mixture [de Eugenio 2007]; Mg2+ (required) [Ren 2010]
Inhibitors (-) in Pseudomonas putida: DTT (38% inhibition at 0.05 mM) [Colak 2004]; KCN (14% inhibition at 0.005 mM) [Colak 2004]; no inhibition by sodium azide, EDTA, and sodium deoxycholate [Colak 2004]; PMSF (33% inhibition at 0.05 mM) [Colak 2004]; dithiothreitol [de Eugenio 2007]; mercaptoethanol [de Eugenio 2007]; phenylmethylsulfonyl fluoride [de Eugenio 2007]; SDS [de Eugenio 2007]; sodium cholate [de Eugenio 2007]; Triton X-100 [de Eugenio 2007]; Tween-20 [de Eugenio 2007]; Tween-80 [de Eugenio 2007]
Function in Pseudomonas putida: metabolism (the enzyme is involved in the functional polyhydroxyalkanoates turnover cycle, polyhydroxyalkanoates play a fundamental role in balancing the stored carbon/biomass/number of cells as function of carbon availability. Cell viability versus polyhydroxyalkanoates mobilization under carbon starvation and nitrogen extra addition, overview) [De Eugenio 2010]
Expression in Pseudomonas putida: up-regulated (the activity of PhaZ increases 1.5fold during growth on nitrogen limited medium and octanoate) [Ren 2010]
Localisation in Pseudomonas putida: intracellular [de Eugenio 2007]; PHA granule [de Eugenio 2007]; cytoplasm [Ren 2010]; PhaZ depolymerase is an intracellular depolymerase that is located in PHA granules [Arroyo 2011]; soluble [Arroyo 2011]
Variants in Pseudomonas putida: engineering of a strain able to secrete enantiomerically pure R-hydroxyalkanoic acids to the culture medium during cell growth by redirecting the PHA cycle to biopolymer hydrolysis, method and phenotypes, detailed overview. Generation of a phaZ-defective mutant strain [De Eugenio 2010]
Subunits in Pseudomonas putida: x * 31283, sequence calculation [Jiang 2004]; the primary sequence contains a conserved lipase box-lke sequence G-X-S102-X-G [Jiang 2004]; x * 28000, SDS-PAGE [Ren 2010]
Molecular weight in Pseudomonas putida: 31283 Da (x * 31283, sequence calculation) [Jiang 2004]; 28000 Da (x * 28000, SDS-PAGE) [Ren 2010]
pH optimum in Pseudomonas putida: 8 [Jiang 2004]; 7.9 (assay at) [Colak 2004]; 8.8 [de Eugenio 2007]; 8 (assay at) [Ren 2010, Arroyo 2011]
pH range in Pseudomonas putida: 7-10.5 (pH 7.0: about 25% of maximal activity, pH 10.5: about 50% of maximal activity) [de Eugenio 2007]
Temperature optimum in Pseudomonas putida: 40 °C [Jiang 2004]; 30 °C (assay at) [Colak 2004]; 43 °C [de Eugenio 2007]; 37 °C (assay at) [Arroyo 2011]
Temperature range in Pseudomonas putida: 10-40 °C (maximal activity at 40°C, 50% activity of maximal activity at 10°C) [Jiang 2004]
Thermal stability in Pseudomonas putida: 37 °C (very unstable above) [de Eugenio 2007]; 40 °C (the enzyme immobilized on agarose maintains 100% activity up to 40°C, but the activity quickly diminishes at higher temperatures) [Arroyo 2011]
Cloning in Pseudomonas putida: gene phaZ, DNA and amino acid sequence determination and analysis, expression in Escherichia coli strain BL21(DE3) in inclusion bodies [Jiang 2004]; overexpression in Escherichia coli [de Eugenio 2007]; a stationary sigma factor (rpoS)negative mutant is constructed to evaluate polyhydroxyalkanoate accumulation and expression of a translational fusion to the promoter region of the genes that code for polyhydroxyalkanoate synthase 1 (phaC1) and polyhydroxyalkanoate depolymerase (phaZ). The rpoS gene of Pseudomaonas putida KT2440 and its promoter region are amplified with primers and cloned into pBBR1MCS-5 to obtain pBBRrpoS. This plasmid is transferred to Pseudomonas putida SDM75 and SDMPC1. [Raiger-Iustman 2008]; overexpression of the His-tagged enzyme in Escherichia coli strain M15 in inclusion bodies [Arroyo 2011]
Purification in Pseudomonas putida: recombinant solubilized and refolded His-tagged enzyme from Escherichia coli strain M15 by nickel affinity chromatography. The refolded enzyme cannot be eluted with 1 M imidazole buffer, leading to an immobilized biocatalyst where PhaZ depolymerase is homogeneously distributed in the agarose support as shown by confocal scanning microscopy. Polyhydroxyoctanoate cannot be hydrolyzed by the immobilized biocatalyst, whereas the attached enzyme is active in the hydrolysis of 4-nitrophenyl alkanoate esters, which differed in their alkyl chain length [Arroyo 2011]
Renaturation in Pseudomonas putida: denaturing of the enzyme by Triton buffer, refolding of the enzyme from inclusion bodies after recombinant expression in Escherichia coli in Tris-HCl, pH 8.0, containing GSSG and GSH at 25°C [Jiang 2004]; recombinant His-tagged enzyme from Escherichia coli strain M15 is solubilized in 8 M urea, immobilized on Ni2+-nitrilotriacetate-agarose matrix, and refolded by gradual removal of the chaotropic agent [Arroyo 2011]
Organism in Pseudomonas putida: GP01 [Wang 2007]
Natural substrates and products in Pseudomonas fluorescens: poly[(R)-3-hydroxyoctanoate]n + H2O -> poly[(R)-3-hydroxyoctanoate]n-x + poly[(R)-3-hydroxyoctanoate]x (utilization of bacterial PHA storage compounds; product: x = 1-5) [Jendrossek 2001, Schirmer 1993, Jไger 1995, Schirmer 1994, Schirmer 1995]; poly(3-hydroxybutyrate) + H2O -> oligo(3-hydroxybutyrate) [Colak 2004]; poly(3-hydroxybutyrate-co-3-hydroxyvalerate) + H2O -> ? (co-polymeric substrate) [Colak 2004]; poly(3-hydroxyoctanoic acid) + H2O -> ? (the dimeric ester of 3-hydroxyoctanoic acid is obtained as the main product of the soluble enzyme) [Gangoiti 2010]; no activity with poly(ethylene succinate), poly(L-lactide), poly(3-hydroxypropionate), poly(3-hydroxybutyrate), and poly(3-hydroxybutyrate-co-3-hydroxyvalerate), substrate specificity, overview [Gangoiti 2012]; poly(3-hydroxyoctanoate-co-3-hydroxyhexanoate) + H2O -> (R)-3-hydroxyoctanoate + ? (latex suspension) [Gangoiti 2012]
Substrates and products in Pseudomonas fluorescens: fatty acid p-nitrophenyl esters + H2O -> ? (minimum of 6 carbon atoms in fatty acid) [Jendrossek 2001]; completely inactive on poly(3hydroxybutyrate) and other short chain polyhydroxyalkanoates [Jendrossek 2001, Schirmer 1993]; poly[(R)-3-hydroxyoctanoate]n + H2O -> poly[(R)-3-hydroxyoctanoate]n-x + poly[(R)-3-hydroxyoctanoate]x (acts also on copolymers, only with medium chain lenghth compounds; product: x: 1-5) [Jendrossek 2001, Schirmer 1993]; fatty acid p-nitrophenyl esters + H2O -> ? [Schirmer 1993]; poly[(R)-3-hydroxyoctanoate]n + H2O -> poly[(R)-3-hydroxyoctanoate]n-x + poly[(R)-3-hydroxyoctanoate]x (acts also on copolymers, only with medium chain lenghth compounds; product: di-3-hydroxyoctanoic acid as main product) [Schirmer 1993]; poly[(R)-3-hydroxyoctanoate]n + H2O -> poly[(R)-3-hydroxyoctanoate]n-x + poly[(R)-3-hydroxyoctanoate]x (able to hydrolyze poly(3-hydroxybutyrate-co-3-hydroxyhexanoate-co-3-hydroxyalkanote) together with poly(3hydroxyoctanoate); product: x: 1-5) [Jไger 1995]; poly[(R)-3-hydroxyoctanoate]n + H2O -> poly[(R)-3-hydroxyoctanoate]n-x + poly[(R)-3-hydroxyoctanoate]x (product: x: 1-5) [Schirmer 1994, Schirmer 1995]; 4-nitrophenyl octanoate + H2O -> octanoate + 4-nitrophenol [Gangoiti 2010]; the recombinant enzyme degrades previously biosynthesized polyhydroxyalkanotes to obtain 3-hydroxyalkanoic acids, it is also active on functionalized medium-chain-length-polyhydroxyalkanotes, i.e. PHACOS, harboring thioester groups in the side chai [Martinez 2014]; polyhydroxyoctanoate-co-hexanoate + H2O -> ? [Martinez 2014]
Metals and ions in Pseudomonas fluorescens: the enzyme requires divalent metal cations for activity [Colak 2004]
Activators (+) in Pseudomonas fluorescens: the activity of the pure enzyme is enhanced by the presence of detergents and organic solvents, and it is retained after treatment with an SDS-denaturing cocktail under both reducing and nonreducing conditions [Gangoiti 2010]
Inhibitors (-) in Pseudomonas fluorescens: not inhibited by dithioerythritol and EDTA [Jendrossek 2001]; not inhibited by phenylmethylsulfonyl fluoride [Schirmer 1993]; DTT (31% inhibition at 0.05 mM) [Colak 2004]; no inhibition by KCN, PMSF, sodium azide, EDTA, and sodium deoxycholate [Colak 2004]
Specific activity in Pseudomonas fluorescens: 19.4 µmol/min/mg (substrate 4-nitrophenyl octanoate, pH 9.5, 40°C) [Gangoiti 2010]; 76 µmol/min/mg (substrate poly(3-hydroxyoctanoic acid), pH 9.5, 40°C) [Gangoiti 2010]
Function in Pseudomonas fluorescens: evolution (enzymes from actinobacteria and gammaproteobacteria seem to belong to different subgroups of the mcl PHA depolymerases, sequence comparisons, overview) [Gangoiti 2012]; hydrolyzed functionalized mcl-polyhydroxyalkanotes PHACOS show greater potential to inhibit Staphylococcus aureus growth when compared to that of degradation products of non functionalized polyhydroxyoctanoate-co-hexanoate P(HO-co-HH) [Martinez 2014]; physiological function (influence of an active beta-oxidationpathway on the extracellular degradation of polyhydroxyalkanoates, overview) [Martinez 2014]
Localisation in Pseudomonas fluorescens: extracellular [Schirmer 1993, Schirmer 1994, Schirmer 1995, Gangoiti 2010, Gangoiti 2012, Martinez 2014]
Source tissue in Pseudomonas fluorescens: culture medium [Schirmer 1993, Schirmer 1994, Schirmer 1995]; strain GK13 is grown on mineral medium supplemented with poly(3-hydroxyoctanoic acid) as the sole carbon and energy source [Gangoiti 2010]
Subunits in Pseudomonas fluorescens: dimer (gel filtration results of native and SDS-treated enzyme) [Schirmer 1993]; x * 26000, SDS-PAGE [Gangoiti 2010]
Molecular weight in Pseudomonas fluorescens: 25000 Da (SDS-PAGE) [Jendrossek 2001]; 26600 Da (calculated from nucleotide sequence) [Jendrossek 2001, Schirmer 1994]; 25000 Da (gel filtration of SDS-treated enzyme) [Schirmer 1993]; 48000 Da (gel filtration of native enzyme) [Schirmer 1993]; 26000 Da (x * 26000, SDS-PAGE) [Gangoiti 2010]
pH optimum in Pseudomonas fluorescens: 8.5 [Jendrossek 2001, Schirmer 1993]; 7.9 (assay at) [Colak 2004]; 9.5 [Gangoiti 2010]; 9.5 (assay at) [Gangoiti 2012]; 8 (assay at) [Martinez 2014]
pH range in Pseudomonas fluorescens: 6.5-9.3 [Schirmer 1993]; 8-11 (over 60% of maximal activity within this range) [Gangoiti 2010]
Temperature optimum in Pseudomonas fluorescens: 45 °C [Jendrossek 2001]; 30-32 °C [Schirmer 1993]; 30 °C (assay at) [Colak 2004]; 40 °C [Gangoiti 2010]; 37 °C (assay at) [Martinez 2014]
Temperature range in Pseudomonas fluorescens: 4-45 °C [Schirmer 1993]
pI in Pseudomonas fluorescens: 6.45 (peak 1, isoelectric focusing) [Gangoiti 2010]; 6.95 (peak 2, isoelectric focusing) [Gangoiti 2010]
Thermal stability in Pseudomonas fluorescens: 45 °C (relatively high stability at temperatures below 45°C) [Gangoiti 2010]
Storage in Pseudomonas fluorescens: the purified enzyme retains at least 75% of its original activity after 5 months of storage at -20 and -80°C, respectively [Gangoiti 2010]
Cloning in Pseudomonas fluorescens: in Escherichia coli [Schirmer 1994]; recombinant expression of the extracellular enzyme in different hosts, e.g. Escherichia coli strains MC4100 (pUC18) and MC4100 (pLJ1) , and Pseudomonas putida strains KT2442, KT42FadB (pIZ1016), or KT42FadB(pIZPZ), method optimization and evaluation, the highest enzyme activity is obtained using Pseudomonas putida strain KT2442 fadB mutant [Martinez 2014]
Purification in Pseudomonas fluorescens: purified from culture medium [Schirmer 1993]; development of a rapid and easy immobilization method of the enzyme, the extracellular enzyme is tightly adsorbed onto a commercially available polypropylene support with high yield and specificity. The immobilized enzyme catalyzes almost the complete hydrolysis of poly(3-hydroxyoctanoic acid) polymer to (R)-3-hydroxyoctanoic acid monomers [Gangoiti 2010]
Reaction and mechanism in Pseudomonas alcaligenes: [oxycarbonyl[(R)-2-pentylethylene]]n + H2O = [oxycarbonyl[(R)-2-pentylethylene]]m + [oxycarbonyl[(R)-2-pentylethylene]]g (Asn111 and Ser110 function as oxyanions important in transition-state stabilization of the hydrolytic reaction) [Kim 2005]
Natural substrates and products in Pseudomonas alcaligenes: poly(3-hydroxyalkanoate) + H2O -> oligo(3-hydroxyalkanoate) + 3-hydroxyalkanoate [Kim 2005]; poly(3-hydroxyalkanoate) + H2O -> oligo(3-hydroxalkanoate) [Kim 2005]; no activity with poly(ethylene succinate), poly(L-lactide), poly(3-hydroxybutyrate-co-3-hydroxyvalerate), and poly(3-hydroxybutyrate), substrate specificity, overview [Gangoiti 2012]; poly(3-hydroxyoctanoate-co-3-hydroxyhexanoate) + H2O -> (R)-3-hydroxyoctanoate + ? (latex suspension) [Gangoiti 2012]; poly(epsilon-caprolactone) + H2O -> ? (latex suspension) [Gangoiti 2012]
Substrates and products in Pseudomonas alcaligenes: the enzyme shows no activity with poly(3-hydroxybutyrate), polycaprolactone, and poly(L-lactide) [Kim 2002]; poly(3-hydroxyalkanoate) + H2O -> oligo(3-hydroxyalkanoate) + 3-hydroxyalkanoate (several bacterial aliphatic and aromatic medium-chain length poly(3-hydroxyalkanoates), aliphatic substrates are preferred) [Kim 2002]; 4-nitrophenyl octanoate + H2O -> 4-nitrophenol + octanoate [Kim 2005]; poly(3-hydroxyhexanoate-co-3-hydroxyoctanoate-co-3-hydroxydecanoate) + H2O -> ? (the substrate consists of Poly(4.4% 3-hydroxyhexanoate-co-86.0% 3-hydroxyoctanoate-co-9.6% 3-hydroxydecanoate) in a latex suspension) [Seo 2012]
Activators (+) in Pseudomonas alcaligenes: no activation by DTT [Kim 2002]
Inhibitors (-) in Pseudomonas alcaligenes: EDTA [Kim 2002, Kim 2005]; no inhibition by DTT [Kim 2002]; PMSF [Kim 2002, Kim 2005]; Triton X-100 (at 0.05%) [Kim 2002]; Tween 80 (at 0.1%) [Kim 2002]; 4-hydroxymercuribenzoate [Kim 2005]; Acetic anhydride [Kim 2005]; diisopropylfluorophosphate [Kim 2005]; iodoacetamide [Kim 2005]; no inhibition by DTT; no inhibition by DTT, sodium azide, and iododacetamide [Kim 2005]; N-bromosuccimide [Kim 2005]; N-bromosuccinimide [Kim 2005]; Sodium azide [Kim 2005]; Triton X-100 [Kim 2005]; Tween 80 [Kim 2005]
Function in Pseudomonas alcaligenes: evolution (enzymes from actinobacteria and gammaproteobacteria seem to belong to different subgroups of the mcl PHA depolymerases, sequence comparisons, overview) [Gangoiti 2012]
Expression in Pseudomonas alcaligenes: up-regulated (the enzyme is induced by growth on Tween 20, overview) [Seo 2012]
Localisation in Pseudomonas alcaligenes: extracellular [Kim 2002, Kim 2005, Gangoiti 2012, Seo 2012]
Subunits in Pseudomonas alcaligenes: x * 28000, SDS-PAGE [Kim 2005]; x * 30323, amino acid sequence calculation [Kim 2005]; the enzyme contains a lipase box [Kim 2005]; the enzyme possesses a catalytic domain in the N-terminus, and a separate substrate binding domain in the C-terminus, the enzyme contains a lipase box [Kim 2005]; monomer (1 * 26500, SDS-PAGE) [Seo 2012]
Molecular weight in Pseudomonas alcaligenes: 27600 Da (gel filtration) [Kim 2002]; 28000 Da (x * 28000, SDS-PAGE) [Kim 2005]; 30323 Da (x * 30323, amino acid sequence calculation) [Kim 2005]; 26500 Da (native PAGE) [Seo 2012]
pH optimum in Pseudomonas alcaligenes: 9 [Kim 2002, Kim 2005]; 8.5 [Kim 2005]; 9.5 (assay at) [Gangoiti 2012]
Temperature optimum in Pseudomonas alcaligenes: 45 °C [Kim 2002]; 35 °C [Kim 2005]; 30 °C (assay at) [Gangoiti 2012]; 30 °C (in vivo assay at) [Seo 2012]; 45 °C (in vitro assay at) [Seo 2012]
pI in Pseudomonas alcaligenes: 5.7 [Kim 2002]; 5.7 (amino acid sequence calculation) [Kim 2005]; 5.9 (amino acid sequence calculation) [Kim 2005]
Cloning in Pseudomonas alcaligenes: gene phaZ, DNA and amino acid sequence determination and analysis, expression and subcloning in Escherichia coli strain DH5alpha [Kim 2005]
Purification in Pseudomonas alcaligenes: to homogeneity by hydrophobic interaction chromatography and gel filtration [Kim 2002]; from strain M4-7 [Kim 2005]; native extracellular enzyme by hydrophobic interaction chromatography, gel filtration, and ion exchange chromatography [Seo 2012]
Substrates and products in Streptomyces venezuelae: poly(3-hydroxyoctanoate-co-3-hydroxyhexanoate) + H2O -> (R)-3-hydroxyoctanoate + ? (latex suspension) [Gangoiti 2012]; 4-nitrophenyl decanoate + H2O -> ? (high activity) [Santos 2013]; 4-nitrophenyl dodecanoate + H2O -> ? (high activity) [Santos 2013]; 4-nitrophenyl hexadecanoate + H2O -> ? (lower activity) [Santos 2013]; 4-nitrophenyl octanoate + H2O -> ? (best artificial substrate, the enzyme can hydrolyze various substrates for esterases, such as tributyrin and 4-nitrophenyl-alkanoates) [Santos 2013]; 4-nitrophenyl valerate + H2O -> ? [Santos 2013]; the enzyme catalyzes the hydrolysis of poly-3-hydroxyoctanoate to monomeric units and the ring-opening polymerization of beta-butyrolactone and lactides, while epsilon-caprolactone and pentadecalactone are hardly polymerized, the enzyme shows esterase activity with tributyrin as substrate. It is unable of hydrolysing olive oil, and shows poor activity with 4-nitrophenyl esteras of acetate, butyrate, and octadecanoate [Santos 2013]; poly(3-hydroxyoctanoate-co-3-hydroxyhexanoate) + H2O -> (R)-3-hydroxyoctanoate + ? (latex suspension; product: the monomer of 3-hydroxyoctanoate and the trimer are detected as the main hydrolysis products, representing 28 and 35% of the total degradation products, respectively. Additionally, dimers as well as the trimer are also detected as minor products, longer periods of incubation increase the concentration of the monomer, whereas that of trimers decreases markedly) [Santos 2013]
Activators (+) in Streptomyces venezuelae: 2-propanol (2fold activation at 5% (v/v)) [Santos 2013]; higher concentrations of detergents show a significant inhibitory effect [Santos 2013]; SDS (3fold activation at 0.01% (w/v)) [Santos 2013]; Triton X-100 (activates 1.7fold at 0.005% (w/v), inhibits by 72% at 0.03% (w/v)) [Santos 2013]; Tween 80 (activates1.8fold at 0.005% (w/v), inhibits 90% at 0.01% (w/v)) [Santos 2013]
Inhibitors (-) in Streptomyces venezuelae: Acetic anhydride (slight inhibition at 10 mM) [Santos 2013]; carbodiimide (slight inhibition at 10 mM) [Santos 2013]; DTT (69% inhibition at 10 mM, 30% at 1 mM) [Santos 2013]; EDTA (73% inhibition at 10 mM) [Santos 2013]; iodoacetamide (slight inhibition at 10 mM) [Santos 2013]; no inhibition by N-ethylmaleimide at 10 mM [Santos 2013]; NaN3 (slight inhibition at 10 mM) [Santos 2013]; PMSF (40% inhibition at 10 mM) [Santos 2013]; Triton X-100 (activates 1.7fold at 0.005% (w/v), inhibits by 72% at 0.03% (w/v)) [Santos 2013]; Tween 80 (activates1.8fold at 0.005% (w/v), inhibits 90% at 0.01% (w/v)) [Santos 2013]
KM in Streptomyces venezuelae: 0.122 mM for 4-nitrophenyl octanoate (pH 9.0, 37°C) [Santos 2013]
Specific activity in Streptomyces venezuelae: 12.1 µmol/min/mg (purified enzyme, pH 9.5, 30°C, substrate poly(3-hydroxyoctanoate-co-3-hydroxyhexanoate)) [Santos 2013]
Function in Streptomyces venezuelae: evolution (enzymes from actinobacteria and gammaproteobacteria seem to belong to different subgroups of the mcl PHA depolymerases, sequence comparisons, overview) [Gangoiti 2012]
Localisation in Streptomyces venezuelae: extracellular [Gangoiti 2012, Santos 2013]
Subunits in Streptomyces venezuelae: x * 27000, SDS-PAGE [Santos 2013]
Molecular weight in Streptomyces venezuelae: 27000 Da (x * 27000, SDS-PAGE) [Santos 2013]
pH optimum in Streptomyces venezuelae: 9.5 (assay at) [Gangoiti 2012]; 9-9.5 (maximum activity in the alkaline pH-range) [Santos 2013]
pH range in Streptomyces venezuelae: 7.5-11 (over 60% of maximal activity within this range) [Santos 2013]
Temperature optimum in Streptomyces venezuelae: 30 °C (assay at) [Gangoiti 2012]; 50 °C [Santos 2013]
pI in Streptomyces venezuelae: 5.9 (isoelectric focusing) [Santos 2013]
Thermal stability in Streptomyces venezuelae: thermal inactivation of the enzyme followed first-order kinetics in all cases, a value of 48.7 kcal/mol is calculated for the activation energy of enzyme thermal inactivation [Santos 2013]; 30 °C (purified enzyme, retains full initial activity after 24 h) [Santos 2013]; 40 °C (purified enzyme, retains 80% of its initial activity after 8 h) [Santos 2013]; 45 °C (purified enzyme, retains 50% of its initial activity after 8 h) [Santos 2013]
Storage in Streptomyces venezuelae: -20 to -80°C, purified enzyme, 85% activity remaining after 6 months [Santos 2013]
Cloning in Streptomyces venezuelae: gene phaZSveSO1, DNA and amino acid sequence determination and analysis [Gangoiti 2012]
Purification in Streptomyces venezuelae: extracellualr enzyme 4.2fold to homogeneity [Santos 2013]
Substrates and products in Schlegelella thermodepolymerans: substrate specificity, no activity with homopolymers of 3-mercaptopropionate and 3-mercaptobutyrate [Elbanna 2004]; poly(3-hydroxybutyrate-co-3-mercaptopropionate) + H2O -> ? (co-polymeric substrate, the activity decreases with increasing amount of 3-mercaptopropionate) [Elbanna 2004]
Inhibitors (-) in Schlegelella thermodepolymerans: 2-mercaptoethanol (complete inhibition) [Elbanna 2004]; 4-hydroxymercuribenzoate (complete inhibition) [Elbanna 2004]; diisopropylfluorophosphate (complete inhibition) [Elbanna 2004]; dithiothreitol (complete inhibition) [Elbanna 2004]; DTNB (complete inhibition) [Elbanna 2004]; EDTA (complete inhibition) [Elbanna 2004]; ethanol (strong inhibition at 10% v/v) [Elbanna 2004]; iodoacetate (complete inhibition) [Elbanna 2004]; KCl [Elbanna 2004]; n-Propanol (strong inhibition at 10% v/v) [Elbanna 2004]; NaCl [Elbanna 2004]; PMSF (40% inhibition 1.0-10 mM) [Elbanna 2004]; Sodium azide (complete inhibition) [Elbanna 2004]; Triton X-100 (strong inhibition 0.2-1.0 mM) [Elbanna 2004]; Tween 20 (66% inhibition 2 mM) [Elbanna 2004]
Specific activity in Schlegelella thermodepolymerans: 25 µmol/min/mg (purified enzyme) [Elbanna 2004]
Localisation in Schlegelella thermodepolymerans: extracellular [Elbanna 2004]
Source tissue in Schlegelella thermodepolymerans: the bacterium can grow on 3-mercaptopropionate or poly(3-hydroxybutyrate-co-3-mercaptopropionate) as sole carbon source [Elbanna 2004]
Subunits in Schlegelella thermodepolymerans: x * 28000, SDS-PAGE [Elbanna 2004]
Molecular weight in Schlegelella thermodepolymerans: 28000 Da (x * 28000, SDS-PAGE) [Elbanna 2004]
pH optimum in Schlegelella thermodepolymerans: 8 (assay at) [Elbanna 2004]
Temperature optimum in Schlegelella thermodepolymerans: optimal bacterial growth at 55°C [Elbanna 2004]; 75-90 °C [Elbanna 2004]
Thermal stability in Schlegelella thermodepolymerans: 50 °C (over 90% remaining activity after 24 h) [Elbanna 2004]; 70 °C (69% remaining activity after 24 h) [Elbanna 2004]
Storage in Schlegelella thermodepolymerans: -20°C, purified enzyme, 1 year, 70% remaining activity [Elbanna 2004]
Purification in Schlegelella thermodepolymerans: to homogeneity by ultrafiltration, heat tretament at 70°C for 30 min, and affinity-based separation [Elbanna 2004]

Enzyme: EC 3.1.1.76: poly(3-hydroxyoctanoate) depolymerase.
Protein in Pseudomonas putida: Q6PLI2 (gene phaZ) [Jiang 2004]; isolated from fuel-oil contaminated soil [Colak 2004]; GP01 [Wang 2007]; phaZ (Q5Y152) [de Eugenio 2007]; studied in [Raiger-Iustman 2008]; gene phaZ [Ren 2010, De Eugenio 2010, Arroyo 2011]
Names used in Pseudomonas putida: PHA depolymerase [Jiang 2004, Ren 2010, Arroyo 2011]; polyhydroxyalkanoate depolymerase [Jiang 2004, Raiger-Iustman 2008, Arroyo 2011]; medium chain length polyhydroxyalkanoate depolymerase [de Eugenio 2007]; PhaZ [Raiger-Iustman 2008, Ren 2010, Arroyo 2011]; MCL-PHA depolymerase [Ren 2010]; medium-chain-length PHA depolymerase [De Eugenio 2010]; PhaZ depolymerase [De Eugenio 2010]
Protein in Pseudomonas fluorescens: GK13 [Jendrossek 2001, Schirmer 1993, Jไger 1995]; studied in [Schirmer 1994, Schirmer 1995, Gangoiti 2010, Gangoiti 2012, Martinez 2014]; isolated from fuel-oil contaminated soil [Colak 2004]
Names used in Pseudomonas fluorescens: MCL-PHA depolymerase [Gangoiti 2010]; medium-chain-length polyhydroxyalkanoate depolymerase [Gangoiti 2010, Gangoiti 2012]; mcl PHA depolymerase [Gangoiti 2012]; PhaZGK13 [Martinez 2014]; polyhydroxyalkanoate depolymerase [Martinez 2014]
Protein in Pseudomonas alcaligenes: studied in [Kim 2002, Gangoiti 2012, Seo 2012]; phaZ (Q6UFW4), phaZ (Q84C08) (phaZ (Q6UFW4): gene phaZ, precursor; gene phaZ; phaZ (Q84C08): gene phaZ, precursor; gene phaZ) [Kim 2005]
Names used in Pseudomonas alcaligenes: MCL-PHA depolymerase [Kim 2002, Kim 2005, Seo 2012]; medium-chain-length poly(3-hydroxyalkanoate) depolymerase [Kim 2002, Kim 2005]; PhaZ [Kim 2005]; mcl PHA depolymerase [Gangoiti 2012]; medium-chain-length polyhydroxyalkanoate depolymerase [Gangoiti 2012]
Protein in Streptomyces venezuelae: gene phaZSveSO1 [Gangoiti 2012]; isolated from a soil sample taken at the Campus of the University of the Basque Country, Bizkaia, Spain [Santos 2013]
Names used in Streptomyces venezuelae: mcl PHA depolymerase [Gangoiti 2012]; medium-chain-length polyhydroxyalkanoate depolymerase [Gangoiti 2012, Santos 2013]; MCL-PHA depolymerase [Santos 2013]; medium-chain-length poly(3-hydroxyalkanoate) depolymerase [Santos 2013]
Protein in Schlegelella thermodepolymerans: strain DSM 15344 [Elbanna 2004]
Names used in Schlegelella thermodepolymerans: PHA depolymerase [Elbanna 2004]

References:
[Jendrossek 2001] Jendrossek, D. Microbial degradation of polyesters (2001), Adv. Biochem. Eng. Biotechnol., 71, 293-325.
[Schirmer 1993] Schirmer, A.; Jendrossek, D.; Schlegel, H.G. Degradation of poly(3-hydroxyoctanoic acid) [P(3HO)] by bacteria: putification and properties of a P(3HO) depolymerase from Pseudomonas fluorescens GK13 (1993), Appl. Environ. Microbiol., 59, 1220-1227.
[Jไger 1995] Jไger, K.E.; Steinbuechel, A.; Jendrossek, D. Substrate specificities of bacterial polyhydroxyalkanoate depolymerases and lipases: bacterial lipases hydolyze poly(omega-hydroxyalkanoates) (1995), Appl. Environ. Microbiol., 61, 3113-3118.
[Schirmer 1994] Schirmer, A.; Jendrossek, D. Molecular characterization of the extracellular poly(3-hydroxyoctanoic acid) [P(3OH)] depolymerase gene of Pseudomonas fluorescens GK13 and of its gene product (1994), J. Bacteriol., 176, 7065-7073.
[Schirmer 1995] Schirmer, A.; Matz, C.; Jendrossek, D. Substrate specificities of poly(hydroxyalkanoate)-degrading bacteria and active site studies on the extracellular poly(3-hydroxyoctanoic acid) depolymerase of Pseudomonas fluorescens GK13 (1995), Can. J. Microbiol., 41 Suppl. 1, 170-179.
[Elbanna 2004] Elbanna, K.; Lütke-Eversloh, T.; Jendrossek, D.; Luftmann, H.; Steinbüchel, A. Studies on the biodegradability of polythioester copolymers and homopolymers by polyhydroxyalkanoate (PHA)-degrading bacteria and PHA depolymerase (2004), Arch. Microbiol., 182, 212-225.
[Kim 2002] Kim, D.Y; Nam, J.S.; Rhee, Y.H. Characterization of an extracellular medium-chain-length poly(3-hydroxyalkanoate) depolymerase from Pseudomonas alcaligenes LB19 (2002), Biomacromolecules, 3, 291-296.
[Jiang 2004] Jiang, Y.; Ye, J.; Wu, H.; Zhang, H. Cloning and expression of the polyhydroxyalkanoate depolymerase gene from Pseudomonas putida, and characterization of the gene product (2004), Biotechnol. Lett., 26, 1585-1588.
[Colak 2004] Colak, A.; Güner, S. Polyhydroxyalkanoate degrading hydrolase-like activities by Pseudomonas sp. isolated from soil (2004), Int. Biodeter. Biodegrad., 53, 103-109.
[Kim 2005] Kim, D.Y.; Kim, H.C.; Kim, S.Y.; Rhee, Y.H. Molecular characterization of extracellular medium-chain-length poly(3-hydroxyalkanoate) depolymerase genes from Pseudomonas alcaligenes strains (2005), J. Microbiol., 43, 285-294.
[Wang 2007] Wang, L.; Armbruster, W.; Jendrossek, D. Production of medium-chain-length hydroxyalkanoic acids from Pseudomonas putida in pH stat (2007), Appl. Microbiol. Biotechnol., 75, 1047-1053.
[de Eugenio 2007] de Eugenio, L.I.; Garcia, P.; Luengo, J.M.; Sanz, J.M.; Roman, J.S.; Garcia, J.L.; Prieto, M.A. Biochemical evidence that phaZ gene encodes a specific intracellular medium chain length polyhydroxyalkanoate depolymerase in Pseudomonas putida KT2442: characterization of a paradigmatic enzyme (2007), J. Biol. Chem., 282, 4951-4962.
[Raiger-Iustman 2008] Raiger-Iustman, L.J.; Ruiz, J.A. The alternative sigma factor, sigmaS, affects polyhydroxyalkanoate metabolism in Pseudomonas putida (2008), FEMS Microbiol. Lett., 284, 218-224.
[Gangoiti 2010] Gangoiti, J.; Santos, M.; Llama, M.J.; Serra, J.L. Production of chiral (R)-3-hydroxyoctanoic acid monomers, catalyzed by Pseudomonas fluorescens GK13 poly(3-hydroxyoctanoic acid) depolymerase (2010), Appl. Environ. Microbiol., 76, 3554-3560.
[Ren 2010] Ren, Q.; de Roo, G.; Witholt, B.; Zinn, M.; Thoeny-Meyer, L. Influence of growth stage on activities of polyhydroxyalkanoate (PHA) polymerase and PHA depolymerase in Pseudomonas putida U (2010), BMC Microbiol., 10, 254.
[De Eugenio 2010] De Eugenio, L.; Escapa, I.; Morales, V.; Dinjaski, N.; Galan, B.; Garcia, J.; Prieto, M. The turnover of medium-chain-length polyhydroxyalkanoates in Pseudomonas putida KT2442 and the fundamental role of PhaZ depolymerase for the metabolic balance (2010), Environ. Microbiol., 12, 207-221.
[Arroyo 2011] Arroyo, M.; Garcia-Hidalgo, J.; Villalon, M.; de Eugenio, L.; Hormigo, D.; Acebal, C.; Garcia, J.L.; Prieto, M.A.; de la Mata, I. Characterization of a novel immobilized biocatalyst obtained by matrix-assisted refolding of recombinant polyhydroxyoctanoate depolymerase from Pseudomonas putida KT2442 isolated from inclusion bodies (2011), J. Ind. Microbiol. Biotechnol., 38, 1203-1209.
[Gangoiti 2012] Gangoiti, J.; Santos, M.; Prieto, M.A.; de la Mata, I.; Serra, J.L.; Llama, M.J. Characterization of a novel subgroup of extracellular medium-chain-length polyhydroxyalkanoate depolymerases from actinobacteria (2012), Appl. Environ. Microbiol., 78, 7229-7237.
[Santos 2013] Santos, M.; Gangoiti, J.; Keul, H.; Moeller, M.; Serra, J.L.; Llama, M.J. Polyester hydrolytic and synthetic activity catalyzed by the medium-chain-length poly(3-hydroxyalkanoate) depolymerase from Streptomyces venezuelae SO1 (2013), Appl. Microbiol. Biotechnol., 97, 211-222.
[Seo 2012] Seo, B.S.; Kim, d.o..Y.; Ni, Y.Y.; Son, K.H.; Park, H.Y.; Rhee, Y.H. Non-ionic polysorbate surfactants: alternative inducers of medium-chain-length poly(3-hydroxyalkanoates) (MCL-PHAs) for production of extracellular MCL-PHA depolymerases (2012), Biores. Technol., 121, 47-53.
[Martinez 2014] Martinez, V.; Dinjaski, N.; de Eugenio, L.I.; de la Pena, F.; Prieto, M.A. Cell system engineering to produce extracellular polyhydroxyalkanoate depolymerase with targeted applications (2014), Int. J. Biol. Macromol., 71, 28-33.